MNXR167613: reaction in the MetaNetX namespace

Reaction: (15Z,18Z,21Z,24Z)-triacontatetraenoyl-CoA + NADP(+) = (2E,15Z,18Z,21Z,24Z)-triacontapentaenoyl-CoA + H(+) + NADPH
Mass and charge balanced.

The same reaction in each source database:
- Rhea 39379: (2E,15Z,18Z,21Z,24Z)-triacontapentaenoyl-CoA + NADPH + H(+) = (15Z,18Z,21Z,24Z)-triacontatetraenoyl-CoA + NADP(+)
